Pathway figure: A working model of CQ, OT, V1AR, and Mas-related G protein-coupled receptors (Mrgprs) in mice skin
Paper: Intradermal Injection of Oxytocin Aggravates Chloroquine-Induced Itch Responses via Activating the Vasopressin-1a Receptor/Nitric Oxide Pathway in Mice. Rulong Li, et al. Front Pharmacol. 2019;10:1380. PMC6881818, F7
Possible Homo sapiens genes, matched automatically to the figure's text: MRPL49

Caption: A working model of CQ, OT, V1AR, and Mas-related G protein-coupled receptors (Mrgprs) in mice skin. CQ activates Mrgprs and excited the afferent nerve fibers in the skin, then induces scratching behavior. In addition, CQ also stimulates the release of OT from keratinocytes (a source of local OT), which potentiates CQ-induced itch via triggering NO release through activation of V1AR signaling pathway. CQ, chloroquine; OT, oxytocin; V1AR, vasopressin-1a receptor; NO, nitric oxide.
